# Etirinotecan pegol (USAN/INN)
KEGG drug D10367

[Properties]
  Formula: C153H176N20O36(C2H4O)n(C2H4O)n(C2H4O)n(C2H4O)n

[Efficacy]
  Antineoplastic, Topoisomerase I inhibitor

[Targets]
  TOP1

[Class]
  Antineoplastic
  DG01529  Topoisomerase inhibitor
  DG01526  Topoisomerase I inhibitor

[Classification]
  Anatomical Therapeutic Chemical (ATC) classification > L ANTINEOPLASTIC AND IMMUNOMODULATING AGENTS > L01 ANTINEOPLASTIC AGENTS > L01C PLANT ALKALOIDS AND OTHER NATURAL PRODUCTS > L01CE Topoisomerase 1 (TOP1) inhibitors > L01CE03 Etirinotecan pegol
  Drug groups > Antineoplastic > DG01529  Topoisomerase inhibitor > DG01526  Topoisomerase I inhibitor > DG01267  Etirinotecan pegol
  Target-based classification of drugs > Enzymes > Isomerases (EC5) > DNA topoisomerase > TOP1

[Comment]
  ATC code: L01CE03
  Chemical structure group: DG01267

[Cross-references]
  CAS: 848779-32-8
  PubChem: 172232460
